iCstr1197FB23 (BioModels MODEL2304270003): Folate biosynthesis
Organism: Corynebacterium striatum
10 reactions and 15 genes.

reaction | equation | compartment | EC | gene rule | PMID
4-amino-4-deoxychorismate synthase | Chorismate + L-Glutamine -> 4-amino-4-deoxychorismate + L-Glutamate | default | 2.6.1.85 | I6J27_11410 | -
4-aminobenzoate synthase | 4-amino-4-deoxychorismate -> 4-Aminobenzoate + H+ + Pyruvate | default | 4.1.3.38 | I6J27_05270 or I6J27_08940 | -
Dihydropteroate synthase | 4-Aminobenzoate + 6-hydroxymethyl-dihydropterin pyrophosphate -> Dihydropteroate + Diphosphate | default | 2.5.1.15 | I6J27_11070 or I6J27_04940 | -
Dihydrofolate synthase | ATP + Dihydropteroate + L-Glutamate -> ADP + 7,8-Dihydrofolate + H+ + Phosphate | default | 6.3.2.12, 6.3.2.17 | I6J27_06220 | -
Dihydrofolate reductase | 7,8-Dihydrofolate + H+ + NADPH <-> NADP+ + 5,6,7,8-Tetrahydrofolate | default | 1.5.1.3 | - | -
Dihydroneopterin triphosphate pyrophosphatase | 2-Amino-4-hydroxy-6-(erythro-1,2,3-trihydroxypropyl)dihydropteridine triphosphate + H2O -> Dihydroneopterin monophosphate + H+ + Diphosphate | default | 3.6.1.67 | I6J27_07035 or I6J27_09415 or I6J27_10940 or I6J27_02805 or I6J27_03005 | -
Dihydroneopterin monophosphate dephosphorylase | Dihydroneopterin monophosphate + H2O -> Dihydroneopterin + Phosphate | default | 3.6.1.- | I6J27_09415 or I6J27_03005 or I6J27_04170 | -
Dihydroneopterin aldolase reversible | Dihydroneopterin <-> 6-hydroxymethyl dihydropterin + Glycolaldehyde | default | 4.1.2.25 | I6J27_04945 | -
6-hydroxymethyl-dihydropterin pyrophosphokinase | 6-hydroxymethyl dihydropterin + ATP -> 6-hydroxymethyl-dihydropterin pyrophosphate + AMP + H+ | default | 2.7.6.3 | I6J27_04950 | -
GTP cyclohydrolase II (25drapp) | GTP + 3 H2O -> 2,5-Diamino-6-(ribosylamino)-4-(3H)-pyrimidinone 5'-phosphate + Formate + 2 H+ + Diphosphate | default | 3.5.4.25 | I6J27_09895 | -